Enolase
Type: protein family
Organism: Homo sapiens
Identifier: SIGNOR-PF74
Members: ENO1, ENO2, ENO3

Targets:
Enolase (protein family) up-regulates the quantity of phosphonatoenolpyruvate (small molecule) by chemical modification. PMID 29767008
Enolase (protein family) down-regulates the quantity of 2-phosphonato-D-glycerate(3-) (small molecule) by chemical modification. PMID 29767008
Enolase (protein family) represses the expression of MYC by transcriptional regulation. PMID 2005901